Relations of Homo sapiens RGS9BP in Comparative Toxicogenomics Database, through Pathway Commons
Gene-to-gene relations here were derived automatically, often by joining two papers through a shared chemical. They need not mean that one gene acts on the other.

RGS9BP is affected by CGP 52608 [PMID 28238834]; Licochalcone B [PMID 33647349]; benzo[a]pyrene [PMID 27901495]; bis(2-ethylhexyl) phthalate [PMID 31163220]; butanal [PMID 26079696]; cisplatin [PMID 27392435]; hydralazine [PMID 17183730]; propanal [PMID 26079696]; sunitinib [PMID 31533062]; temozolomide [PMID 31758290]; valproic acid [PMID 17183730].
RGS9BP is in a complex with RORA.